Tnfrsf13b
Organism: Mus musculus
Protein name: Tumor necrosis factor receptor superfamily member 13B

Ligands in cell-cell communication lists:
- Tnfsf13b (Tumor necrosis factor ligand superfamily member 13B): listed by Baccin 2020, Cain 2020, CellChatDB v2, CellTalkDB, ConnectomeDB2025, LIANA mouse consensus, NicheNet v1, OmniPath ligrecextra, Skelly 2018, Yuzwa 2016; BAFF signalling; secreted signaling; KEGG: mmu04060; inferred from the human pair; stimulation; Cytokine; both ligand; curators' verdict: correct; PMID 10801128, 15697217, 10956646, 10880535, 17145710, 11239407
- Tnfsf13 (Tumor necrosis factor ligand superfamily member 13): listed by Baccin 2020, Cain 2020, CellChatDB v2, CellTalkDB, ConnectomeDB2025, LIANA mouse consensus, NicheNet v1, Skelly 2018, Yuzwa 2016; APRIL signalling; secreted signaling; KEGG: mmu04060; inferred from the human pair; Cytokine; both ligand; curators' verdict: not expressed; PMID 16547002, 11104810, 10956646
- Cd70 (CD70 antigen): listed by LIANA mouse consensus
- Q5F2A4: listed by OmniPath ligrecextra; stimulation; PMID 10956646, 11239407, 17145710